MNXR105565: Amino Acid-Polyamine-Organocation (APC)

Reaction: L-proline (MNXM114) [side 1] + L-tryptophan (MNXM741553) [side 2] = L-proline (MNXM114) [side 2] + L-tryptophan (MNXM741553) [side 1]
Mass and charge balanced. Transport between compartments.
EC numbers: 2.A.3.8.1

The same reaction in each source database:
- BiGG r1612 (Amino Acid-Polyamine-Organocation (APC)): L-Tryptophan [cytosol] + L-Proline [extracellular] = L-Proline [cytosol] + L-Tryptophan [extracellular]
- VMH r1612: L-proline [cytosol] + L-tryptophan [extracellular] => L-tryptophan [cytosol] + L-proline [extracellular]
